Organism: Escherichia coli K-12 MG1655
General function: transcription, DNA-templated
Specific function: Antitoxin component of a toxin-antitoxin (TA) module. Functions as an mRNA interferase antitoxin; overexpression prevents HicA-mediated cessation of cell growth and inhibition of cell proliferation.

Gene Ontology
Function: regulation of transcription, DNA-templated; sequence-specific DNA binding; transcription, DNA-templated

Protein: Antitoxin HicB (hicB, b1438, UniProt P67697)